auditory and visual behavior enabled by chd7 (D.rerio)
GO-CAM causal activity model. Organism: Danio rerio.
Gene products: chd7

Activities:
1. activity of chd7 [mutant phenotype: PMID 36717082]
   is causally upstream of or within otolith development [mutant phenotype: PMID 36717082]
2. activity of chd7 [mutant phenotype: PMID 36717082]
   is causally upstream of or within auditory behavior [mutant phenotype: PMID 36717082]
3. activity of chd7 [mutant phenotype: PMID 36717082]
   is causally upstream of or within visual behavior [mutant phenotype: PMID 36717082]
Other statements:
- auditory behavior
- chd7
- molecular_function
- otolith development
- visual behavior